MNXR146745: toluene,ferredoxin:oxygen oxidoreductase (methyl-hydroxylating)

Reaction: 2 a reduced ferredoxin [iron-sulfur] cluster + 2 H(+) + O2 + toluene = 2 an oxidized ferredoxin [iron-sulfur] cluster + benzyl alcohol + H2O
Mass and charge balanced.
EC numbers: 1.14.13.-; 1.14.15.26 (toluene methyl-monooxygenase)

The same reaction in each source database:
- KEGG R02550 (toluene,ferredoxin:oxygen oxidoreductase (methyl-hydroxylating); toluene/o-xylene monooxygenase): Benzyl alcohol + 2 Oxidized ferredoxin + H2O <=> Toluene + Oxygen + 2 Reduced ferredoxin + 2 H+
- MetaCyc TOLUENE-SIDE-CHAIN-MONOOXYGENASE-RXN: toluene + 2 a reduced ferredoxin [iron-sulfur] cluster + dioxygen + 2 H+ => benzyl alcohol + 2 an oxidized ferredoxin [iron-sulfur] cluster + H2O
